Tethered Cord Syndrome
Organism: Homo sapiens
Source: DisGeNet, disease

Members (28):
BHMT, CCL2, CECR2, CSF2, CYP1A2, FOLR1, FOLR2, FUZ, GHRL, GLI3, GRHL3, IFNG, INS, MTHFD1, MTHFR, NAT2, NPY1R, PAX3, PRSS8, PYY, RRM1, SKI, SPINT2, TBXT, VANGL1, VANGL2, ZIC2, ZIC5